Candidate Homo sapiens genes, from OCR of the figure and alias matching: OGT, TAB1, GSK3B, HSF1, SP1, GPX1, SOD2

Caption: O-GlcNAc is involved in the cellular stress response. Glucose and glucosamine can enter cells via glucose transporters and are directed towards the HBP for conversion to UDP-GlcNAc. O-GlcNAcylation of key proteins is essential for maintaining cellular homeostasis and promoting survival during stress and injury. Key survival pathways modulated by O-GlcNAc include: (1) the PI3K/Akt pathway, (2) heat shock protein expression, (3) calcium homeostasis, (4) reactive oxygen species regulation, (5) mitochondrial dynamics, (6) inflammation, and (7) PTM interplay. Note that proteins are shown as light blue squares, O-GlcNAc as green circles, and phosphates as orange circles. Arrows denote activation, whereas blunt ends denote inhibition. OGA O-GlcNAcase, OGT O-GlcNAc transferase
Paper: Dynamic O-GlcNAcylation and its roles in the cellular stress response and homeostasis. Jennifer A. Groves, et al. Cell Stress Chaperones. 2013 Sep;18(5):535-558. PMC3745259, Fig. 2
Pathway figure: O-GlcNAc is involved in the cellular stress response
